Cox4i1 (MGI:MGI:88473)
Organism: Mus musculus
Type: Gene Ontology causal activity model

Other statements:
- Cox4i1 (located in cytosol) [direct assay: PMID 28376086]
- Cox4i1 (located in mitochondrial inner membrane) [high throughput direct assay: PMID 12865426]
- Cox4i1 (located in mitochondrial membrane) [direct assay: PMID 17923681]
- Cox4i1 (located in mitochondrion (part of brain)) [high throughput direct assay: PMID 14651853]
- Cox4i1 (located in mitochondrion (part of cerebellum)) [direct assay: PMID 28376086]
- Cox4i1 (located in mitochondrion (part of heart)) [high throughput direct assay: PMID 14651853]
- Cox4i1 (located in mitochondrion (part of liver)) [high throughput direct assay: PMID 14651853]
- Cox4i1 (located in mitochondrion (part of mammary gland)) [direct assay: PMID 22555453]
- Cox4i1 (located in mitochondrion (part of metanephros)) [high throughput direct assay: PMID 14651853]
- Cox4i1 (located in mitochondrion (part of spinal cord)) [direct assay: PMID 28376086]
- Cox4i1 (located in mitochondrion (part of telencephalon)) [direct assay: PMID 28376086]
- Cox4i1 (located in mitochondrion) [high throughput direct assay: PMID 18614015]